Organism: Pseudomonas aeruginosa PAO1
Source: PAMDB

Proteins
Dihydroxy-acid dehydratase (ilvD, PA0353); Branched-chain-amino-acid aminotransferase (ilvE, PA5013); Ketol-acid reductoisomerase (ilvC, PA4694); Acetolactate synthase isozyme 3 large subunit (ilvI, PA4696); Acetolactate synthase isozyme 3 small subunit (ilvH, PA4695); probable acetolactate synthase large subunit (PA4180)

Metabolites
pyruvate; CO2; NADP+; (S)-2-acetolactate; NADPH; H+; 2-oxoglutarate; L-valine; L-glutamate; (R)-2,3-dihydroxy-3-methylbutanoate; 3-methyl-2-oxobutanoate; H2O

Pathway: valine biosynthesis (VALSYN-PWY)